Bacterioruberin <=> Monoanhydrobacterioruberin + H2O
KEGG reaction R12711

Equation:
Bacterioruberin <=> Monoanhydrobacterioruberin + H2O

Compounds:
  H2O (C00001, H2O)
  Monoanhydrobacterioruberin (C22348, C50H74O3)
  Bacterioruberin (C22349, C50H76O4)

Substrate-product pairs:
  Monoanhydrobacterioruberin / Bacterioruberin (RC00966)

Pathways:
  Carotenoid biosynthesis (map00906)
  Metabolic pathways (map01100)
  Biosynthesis of secondary metabolites (map01110)

Enzymes:
  bisanhydrobacterioruberin hydratase (EC 4.2.1.161)

Orthologs:
  bisanhydrobacterioruberin hydratase (cruF, K08977)

Comment:
  the first step of two-step reaction (see R12710, R12711+R12712)
